Ortholog: nitric-oxide synthase, bacterial
KEGG ortholog K00491
Symbol: nos
EC: 1.14.14.47

Reactions catalysed
  2 L-Arginine + 3 Reduced flavodoxin + 4 Oxygen <=> 2 L-Citrulline + 2 Nitric oxide + 3 Oxidized flavodoxin + 4 H2O (R11711)
  2 L-Arginine + 2 Reduced flavodoxin + 2 Oxygen <=> 2 N(omega)-Hydroxyarginine + 2 Oxidized flavodoxin + 2 H2O (R11712)
  2 N(omega)-Hydroxyarginine + Reduced flavodoxin + 2 Oxygen <=> 2 L-Citrulline + 2 Nitric oxide + Oxidized flavodoxin + 2 H2O (R11713)

Pathways
  Arginine biosynthesis (map00220)
  Arginine and proline metabolism (map00330)
  Metabolic pathways (map01100)
  Biosynthesis of secondary metabolites (map01110)

Functional classification
  Enzymes > 1. Oxidoreductases > 1.14  Acting on paired donors, with incorporation or reduction of molecular oxygen > 1.14.14  With reduced flavin or flavoprotein as one donor, and incorporation of one atom of oxygen into the other donor > 1.14.14.47  nitric-oxide synthase (flavodoxin)

Genes in model organisms
  Bacillus subtilis subsp. subtilis 168: nosA

Cross-references
  COG: COG4362

References
  Adak S et al. Direct evidence for nitric oxide production by a nitric-oxide synthase-like protein from Bacillus subtilis. J Biol Chem 277:16167-71 (2002) doi:10.1074/jbc.M201136200
  Gusarov I et al. Bacterial nitric-oxide synthases operate without a dedicated redox partner. J Biol Chem 283:13140-7 (2008) doi:10.1074/jbc.M710178200
